Pathway figure: Proteomic Charting of Imipenem Adaptive Responses in a Highly Carbapenem Resistant Clinical Enterobacter roggenkampii Isolate
Paper: Proteomic Charting of Imipenem Adaptive Responses in a Highly Carbapenem Resistant Clinical Enterobacter roggenkampii Isolate. Suruchi Nepal, et al. Antibiotics (Basel). 2021 May;10(5):501. PMC8145422, F6

Caption: Graphical representation of proteins involved in central carbon metabolism with altered abundance upon imipenem challenge. The indicated proteins are active in the glucose metabolism, pyruvate dehydrogenase, citric acid cycle, or pentose phosphate pathway. Boxes marked in yellow represent downregulated proteins, red marks upregulated proteins, and gray marks detected proteins that show no regulation in the presence of imipenem. Filled bullets mark the main pathway products and open bullets mark the intermediate products.
